# (+)-kolavenyl-diphosphate diphosphohydrolase
KEGG reaction R11787

[Equation]
(+)-Kolavenyl diphosphate + H2O <=> (+)-Kolavelool + Diphosphate

[Compounds]
  H2O (C00001, H2O)
  Diphosphate (C00013, H4P2O7)
  (+)-Kolavelool (C21653, C20H34O)
  (+)-Kolavenyl diphosphate (C21654, C20H36O7P2)

[Substrate-product pairs]
  (+)-Kolavelool / (+)-Kolavenyl diphosphate (RC01821)

[Enzymes]
  (+)-kolavelool synthase (EC 3.1.7.12)

[Orthologs]
  (+)-kolavelool synthase (K22313)

[Cross-references]
  RHEA: 54675
